Pathway figure: mTOR signaling pathway
Paper: Mammalian Target of Rapamycin: Its Role in Early Neural Development and in Adult and Aged Brain Function. Carla Garza-Lombó, et al. Front Cell Neurosci. 2016;10:157. PMC4910040, F1
Candidate Homo sapiens genes, from OCR of the figure and alias matching: RHO, TSC1, TSC2, EEF2K, EEF2, RHEB, EIF4E

Caption: mTOR signaling pathway. Nutrients/mitogens, growth factors, energy, oxygen levels, and amino acids are the major upstream signaling inputs for mTORC1 via different signaling pathways. Through downstream effectors, mTOR controls nutrient metabolism, mRNA translation, and ribosome biogenesis.
